Organism: Homo sapiens
Source: CollecTRI2
Regulator class: transcription cofactor
Content: signed links from curated resources and from text mining of abstracts (ExTRI2); counts in brackets are statements of an increase or a decrease

Activated targets (20):
- TUT4 (terminal uridylyl transferase 4): ExTRI2; PMID 25457611
- IL6ST (interleukin 6 cytokine family signal transducer): ExTRI2 (2 up, 0 down); PMID 30586414, 33647797
- JUN (Jun proto-oncogene, AP-1 transcription factor subunit): GOA
- NLRP3 (NLR family pyrin domain containing 3): ExTRI2; PMID 34867921
- ESR1 (estrogen receptor 1): ExTRI2 (2 up, 0 down); PMID 17418098
- IL10RA (interleukin 10 receptor subunit alpha): ExTRI2; PMID 33647797
- IL26 (interleukin 26): ExTRI2; PMID 33647797
- VEGFA (vascular endothelial growth factor A): ExTRI2 (3 up, 0 down); PMID 19148513
- ZC3HAV1 (zinc finger CCCH-type containing, antiviral 1): ExTRI2; PMID 29117863, 32886716, 28060952
- CDK6 (cyclin dependent kinase 6): ExTRI2; PMID 33647797
- MAN1B1 (mannosidase alpha class 1B member 1): ExTRI2 (3 up, 0 down); PMID 36635499
- IFNA1 (interferon alpha 1): ExTRI2 (8 up, 3 down); PMID 32295922, 36975005, 20485506, 34170466, 34445801, 29739942, 21292167, 22114345 and 1 more
- MAVS (mitochondrial antiviral signaling protein): ExTRI2; PMID 26299329, 28594325
- IFNB1 (interferon beta 1): ExTRI2 (5 up, 0 down); PMID 34445801, 20406818, 31176400, 34170466
- FOXO3 (forkhead box O3): ExTRI2; PMID 33990776
- MTOR (mechanistic target of rapamycin kinase): ExTRI2; PMID 33931764
- NOS2 (nitric oxide synthase 2): ExTRI2 (2 up, 0 down); PMID 32032681
- IL18 (interleukin 18): ExTRI2; PMID 30586414
- SIK1 (salt inducible kinase 1): ExTRI2; PMID 35780119
- RIGI (RNA sensor RIG-I): ExTRI2, TRRUST (27 up, 4 down); PMID 21292167, 34170466, 37193556, 21890623, 29018447, 34471099, 24466302, 19017631 and 27 more

Repressed targets (26):
- IL1B (interleukin 1 beta): ExTRI2 (1 up, 1 down); PMID 34867921, 26865721
- TP53 (tumor protein p53): ExTRI2 (1 up, 5 down); PMID 25728675, 28301380, 28867193, 26113559, 29018447, 29379164
- CASP2 (caspase 2): ExTRI2 (0 up, 3 down); PMID 31842382
- MDM2 (MDM2 proto-oncogene): ExTRI2 (1 up, 1 down); PMID 25728675, 28867193
- ABCB1 (ATP binding cassette subfamily B member 1): ExTRI2; PMID 32196840
- PPARG (peroxisome proliferator activated receptor gamma): ExTRI2 (0 up, 3 down); PMID 30323259
- EZH2 (enhancer of zeste 2 polycomb repressive complex 2 subunit): ExTRI2 (1 up, 1 down); PMID 33966039
- MMP2 (matrix metallopeptidase 2): ExTRI2; PMID 32576271
- KLF5 (KLF transcription factor 5): ExTRI2; PMID 21542805
- AMFR (autocrine motility factor receptor): ExTRI2; PMID 24810856
- ZFHX3 (zinc finger homeobox 3): ExTRI2 (0 up, 5 down); PMID 22452784
- SIRT3 (sirtuin 3): ExTRI2; PMID 37367995
- PTEN (phosphatase and tensin homolog): ExTRI2 (2 up, 2 down); PMID 32196840, 34416231, 33931764
- CASP7 (caspase 7): ExTRI2 (0 up, 3 down); PMID 36611995
- MTA1 (metastasis associated 1): ExTRI2; PMID 29654742, 30118695
- YWHAZ (tyrosine 3-monooxygenase/tryptophan 5-monooxygenase activation protein zeta): ExTRI2; PMID 17929166
- VDAC1 (voltage dependent anion channel 1): ExTRI2; PMID 22081389
- SFN (stratifin): ExTRI2 (0 up, 12 down); PMID 25320618, 28867193, 16271083, 36724456, 12075357, 20467453, 30586414, 6551003 and 2 more
- ABCC1 (ATP binding cassette subfamily C member 1 (ABCC1 blood group)): ExTRI2; PMID 32196840
- AKT1 (AKT serine/threonine kinase 1): ExTRI2 (1 up, 2 down); PMID 33931764, 32196840
- AZGP1 (alpha-2-glycoprotein 1, zinc-binding): ExTRI2; PMID 38183356
- NLRP1 (NLR family pyrin domain containing 1): ExTRI2; PMID 34313957
- GAP43 (growth associated protein 43): ExTRI2; PMID 38001463
- HSPA5 (heat shock protein family A (Hsp70) member 5): ExTRI2 (2 up, 1 down); PMID 36635499
- XRCC5 (X-ray repair cross complementing 5): ExTRI2 (0 up, 2 down); PMID 35331835
- MIR1275 (microRNA 1275): ExTRI2; PMID 32648571

Targets with no sign in the literature, given a positive sign by the database's default rules (10):
- CDCA7 (cell division cycle associated 7): ExTRI2; PMID 35940131
- FABP1 (fatty acid binding protein 1): ExTRI2; PMID 37499886
- FH (fumarate hydratase): ExTRI2; PMID 36012594
- HELLS (helicase, lymphoid specific): ExTRI2; PMID 35940131
- IDH1 (isocitrate dehydrogenase (NADP(+)) 1): ExTRI2; PMID 36012594
- IFIH1 (interferon induced with helicase C domain 1): ExTRI2; PMID 26299329
- KEAP1 (kelch like ECH associated protein 1): ExTRI2; PMID 31953436
- MYC (MYC proto-oncogene, bHLH transcription factor): ExTRI2; PMID 31186535
- PHIP (PHIP subunit of CUL4-Ring ligase complex): ExTRI2; PMID 37742010
- TXNRD1 (thioredoxin reductase 1): ExTRI2; PMID 38153696

Regulator: TRIM25 (tripartite motif containing 25)
